A compound

Properties
Formula: C17H14O8
Exact mass: 346.0689
Mol weight: 346.29

Classification
Lipids > PK  Polyketides > PK12 Flavonoids > PK1211 Flavones and Flavonols
Phytochemical compounds > Flavonoids > Flavonoids > Flavonols

Name of this compound: Axillarin
KEGG compound C10021
Also called: Quercetagetin 3,6-dimethyl ether

Cross-references
CAS: 5188-73-8
PubChem: 12207
ChEBI: 2941
LIPIDMAPS: LMPK12112990
KNApSAcK: C00004684
J-GLOBAL: J13.514C
